EC 3.4.14.14: [mycofactocin precursor peptide] peptidase (BRENDA)
MetaCyc pathways: mycofactocin biosynthesis

Ayikpoe, R.; Govindarajan, V.; Latham, J.A. Occurrence, function, and biosynthesis of mycofactocin (2019), Appl. Microbiol. Biotechnol., 103, 2903-2912 .
Organisms: Mycobacterium tuberculosis, Mycobacterium tuberculosis H37Rv
Protein: mftE (P9WP59) [Mycobacterium tuberculosis, Mycobacterium tuberculosis H37Rv]
Natural substrates and products: precursor peptide MftA-glycyl-3-amino-5-[(4-hydroxyphenyl)methyl]-4,4-dimethylpyrrolidin-2-one + H2O -> MftA(1-28) + 3-amino-5-[(4-hydroxyphenyl)methyl]-4,4-dimethyl-2-pyrrolidinone (the enzyme selectively hydrolyzes the amide bond between Val29 and Gly28 of MftA*, liberating the putative carbon skeleton of mycofactocin, 3-amino-5-[(p-hydroxyphenyl) methyl]-4,4-dimethyl-2-pyrrolidinone) [Mycobacterium tuberculosis, Mycobacterium tuberculosis H37Rv]
Metals and ions: Fe2+ (iron-dependent peptidase) [Mycobacterium tuberculosis]
Names used: mftE [Mycobacterium tuberculosis]; Rv0695 [Mycobacterium tuberculosis]

Ayikpoe, R.; Salazar, J.; Majestic, B.; Latham, J.A. Mycofactocin biosynthesis proceeds through 3-amino-5-[( p-hydroxyphenyl)methyl]-4,4-dimethyl-2-pyrrolidinone (AHDP); direct observation of MftE specificity toward MftA (2018), Biochemistry, 57, 5379-5383 .
Organisms: Mycobacterium ulcerans, Mycolicibacterium smegmatis
Natural substrates and products: the enzyme does not recognize the unmodified peptide MftA nor the intermediate MftA-glycyl-N-[(E)-2-(4-hydroxyphenyl)ethenyl]-L-valinamide [Mycolicibacterium smegmatis, Mycobacterium ulcerans]; precursor peptide MftA-glycyl-3-amino-5-[(4-hydroxyphenyl)methyl]-4,4-dimethylpyrrolidin-2-one + H2O -> MftA(1-28) + 3-amino-5-[(4-hydroxyphenyl)methyl]-4,4-dimethyl-2-pyrrolidinone (the enzyme is specific for MftA-glycyl-3-amino-5-[(4-hydroxyphenyl)methyl]-4,4-dimethylpyrrolidin-2-one) [Mycolicibacterium smegmatis, Mycobacterium ulcerans]
Metals and ions: Fe2+ (dependent on) [Mycolicibacterium smegmatis, Mycobacterium ulcerans]
Names used: mftE [Mycolicibacterium smegmatis, Mycobacterium ulcerans]